iEcDH1_1363: Glycerophospholipid metabolism (part 1 of 2)
Organism: Escherichia coli DH1
248 reactions and 26 genes.
The model file names no subsystems; reactions are grouped by the subsystem or pathway that their identifiers have in BiGG, VMH, KEGG or MetaCyc, so a group may be only a fragment of its pathway.

- Dodecanoyl-ACP (n-C12:0ACP) + H+ + Phosphate => Acyl carrier protein + Dodecanoly-phosphate (n-C12:0) in the cytosol. Acyl-(acyl carrier protein):phosphate acyltransferase (C12:0), encoded by EcDH1_2553 and EcDH1_2557.
- Dodecanoly-phosphate (n-C12:0) + Glycerol 3-phosphate => 1-dodecanoyl-sn-glycerol 3-phosphate + H+ + Phosphate in the cytosol. Acyl-phosphate:glycerol-3-phosphate acyltransferase (C12:0), encoded by EcDH1_0641.
- 1-dodecanoyl-sn-glycerol 3-phosphate + Dodecanoyl-ACP (n-C12:0ACP) => Acyl carrier protein + 1,2-didodecanoyl-sn-glycerol 3-phosphate in the cytosol. 1-tetradecanoyl-sn-glycerol 3-phosphate O-acyltransferase (n-C12:0) (EC 2.3.1.51), encoded by EcDH1_0682.
- CTP + H+ + 1,2-didodecanoyl-sn-glycerol 3-phosphate => CDP-1,2-didodecanoylglycerol + Diphosphate in the cytosol. CDP-diacylglycerol synthetase (n-C12:0) (EC 2.7.7.41), encoded by EcDH1_3428.
- CDP-1,2-didodecanoylglycerol + H2O => CMP + 2 H+ + 1,2-didodecanoyl-sn-glycerol 3-phosphate in the cytosol. CDP-Diacylglycerol pyrophostatase (n-C12:0) (EC 3.6.1.26), encoded by EcDH1_4067.
- H2O + 1,2-didodecanoyl-sn-glycerol 3-phosphate => 1,2-Diacyl-sn-glycerol (didodecanoyl, n-C12:0) + Phosphate in the cytosol. Phosphatidate phosphatase (n-C12:0), encoded by EcDH1_2369.
- 1,2-Diacyl-sn-glycerol (didodecanoyl, n-C12:0) + ATP => ADP + H+ + 1,2-didodecanoyl-sn-glycerol 3-phosphate in the cytosol. Diacylglycerol kinase (n-C12:0), encoded by EcDH1_3951.
- CDP-1,2-didodecanoylglycerol + Glycerol 3-phosphate => CMP + H+ + Phosphatidylglycerophosphate (didodecanoyl, n-C12:0) in the cytosol. Phosphatidylglycerol synthase (n-C12:0) (EC 2.7.8.5), encoded by EcDH1_1734.
- H2O + Phosphatidylglycerophosphate (didodecanoyl, n-C12:0) => Phosphatidylglycerol (didodecanoyl, n-C12:0) + Phosphate in the cytosol. Phosphatidylglycerol phosphate phosphatase (n-C14:0) (EC 3.1.3.27), encoded by EcDH1_2369 or EcDH1_3191.
- 2-Acyl-sn-glycero-3-phosphoethanolamine (n-C12:0) + Phosphatidylglycerol (didodecanoyl, n-C12:0) => Acyl phosphatidylglycerol (n-C12:0) + Sn-Glycero-3-phosphoethanolamine in the cytosol. Lysophospholipase L2 (acyltransferase, 2-acyl-glycerophosphoethanolamine, n-C12:0), encoded by EcDH1_4154.
- Sn-Glycero-3-phosphoethanolamine + H2O => Ethanolamine + Glycerol 3-phosphate + H+ in the cytosol. Glycerophosphodiester phosphodiesterase (Glycerophosphoethanolamine) (EC 3.1.4.46, 3.1.4.2), encoded by EcDH1_0266.
- Glycerol 3-phosphate + Tetradecanoyl-phosphate (n-C14:0) => 1-tetradecanoyl-sn-glycerol 3-phosphate + H+ + Phosphate in the cytosol. Acyl-phosphate:glycerol-3-phosphate acyltransferase (C14:0), encoded by EcDH1_0641.
- 1-tetradecanoyl-sn-glycerol 3-phosphate + Myristoyl-ACP (n-C14:0ACP) => Acyl carrier protein + 1,2-ditetradecanoyl-sn-glycerol 3-phosphate in the cytosol. 1-tetradecanoyl-sn-glycerol 3-phosphate O-acyltransferase (n-C14:0) (EC 2.3.1.51), encoded by EcDH1_0682.
- CTP + H+ + 1,2-ditetradecanoyl-sn-glycerol 3-phosphate => CDP-1,2-ditetradecanoylglycerol + Diphosphate in the cytosol. CDP-diacylglycerol synthetase (n-C14:0) (EC 2.7.7.41), encoded by EcDH1_3428.
- CDP-1,2-ditetradecanoylglycerol + H2O => CMP + 2 H+ + 1,2-ditetradecanoyl-sn-glycerol 3-phosphate in the cytosol. CDP-Diacylglycerol pyrophostatase (n-C14:0) (EC 3.6.1.26), encoded by EcDH1_4067.
- H2O + 1,2-ditetradecanoyl-sn-glycerol 3-phosphate => 1,2-Diacyl-sn-glycerol (ditetradecanoyl, n-C14:0) + Phosphate in the cytosol. Phosphatidate phosphatase (n-C14:0), encoded by EcDH1_2369.
- 1,2-Diacyl-sn-glycerol (ditetradecanoyl, n-C14:0) + ATP => ADP + H+ + 1,2-ditetradecanoyl-sn-glycerol 3-phosphate in the cytosol. Diacylglycerol kinase (n-C14:0), encoded by EcDH1_3951.
- CDP-1,2-ditetradecanoylglycerol + Glycerol 3-phosphate => CMP + H+ + Phosphatidylglycerophosphate (ditetradecanoyl, n-C14:0) in the cytosol. Phosphatidylglycerol synthase (n-C14:0), encoded by EcDH1_1734.
- H2O + Phosphatidylglycerophosphate (ditetradecanoyl, n-C14:0) => Phosphatidylglycerol (ditetradecanoyl, n-C14:0) + Phosphate in the cytosol. Phosphatidylglycerol phosphate phosphatase (n-C14:0), encoded by EcDH1_2369 or EcDH1_3191.
- 2-Acyl-sn-glycero-3-phosphoethanolamine (n-C14:0) + Phosphatidylglycerol (ditetradecanoyl, n-C14:0) => Acyl phosphatidylglycerol (n-C14:0) + Sn-Glycero-3-phosphoethanolamine in the cytosol. Lysophospholipase L2 (acyltransferase, 2-acyl-glycerophosphoethanolamine, n-C14:0), encoded by EcDH1_4154.
- 2-Acyl-sn-glycero-3-phosphoglycerol (n-C14:0) + Phosphatidylglycerol (ditetradecanoyl, n-C14:0) => Acyl phosphatidylglycerol (n-C14:0) + Glycerophosphoglycerol in the cytosol. Lysophospholipase L2 (acyltransferase, 2-acyl-glycerophosphoglycerol, n-C14:0), encoded by EcDH1_4154.
- Glycerophosphoglycerol + H2O => Glycerol 3-phosphate + Glycerol + H+ in the cytosol. Glycerophosphodiester phosphodiesterase (Glycerophosphoglycerol) (EC 3.1.4.46), encoded by EcDH1_0266.
- Glycerol 3-phosphate + Tetradecanoyl-phosphate (n-C14:1) => 1-tetradec-7-enoyl-sn-glycerol 3-phosphate + H+ + Phosphate in the cytosol. Acyl-phosphate:glycerol-3-phosphate acyltransferase (C14:1), encoded by EcDH1_0641.
- 1-tetradec-7-enoyl-sn-glycerol 3-phosphate + Cis-tetradec-7-enoyl-[acyl-carrier protein] (n-C14:1) => Acyl carrier protein + 1,2-ditetradec-7-enoyl-sn-glycerol 3-phosphate in the cytosol. 1-tetradec-7-enoyl-sn-glycerol 3-phosphate O-acyltransferase (n-C14:1) (EC 2.3.1.51), encoded by EcDH1_0682.
- CTP + H+ + 1,2-ditetradec-7-enoyl-sn-glycerol 3-phosphate => CDP-1,2-ditetradec-7-enoylglycerol + Diphosphate in the cytosol. CDP-diacylglycerol synthetase (n-C14:1) (EC 2.7.7.41), encoded by EcDH1_3428.
- CDP-1,2-ditetradec-7-enoylglycerol + H2O => CMP + 2 H+ + 1,2-ditetradec-7-enoyl-sn-glycerol 3-phosphate in the cytosol. CDP-Diacylglycerol pyrophostatase (n-C14:1) (EC 3.6.1.26), encoded by EcDH1_4067.
- H2O + 1,2-ditetradec-7-enoyl-sn-glycerol 3-phosphate => 1,2-Diacyl-sn-glycerol (ditetradec-7-enoyl, n-C14:1) + Phosphate in the cytosol. Phosphatidate phosphatase (n-C14:1), encoded by EcDH1_2369.
- 1,2-Diacyl-sn-glycerol (ditetradec-7-enoyl, n-C14:1) + ATP => ADP + H+ + 1,2-ditetradec-7-enoyl-sn-glycerol 3-phosphate in the cytosol. Diacylglycerol kinase (n-C14:1), encoded by EcDH1_3951.
- CDP-1,2-ditetradec-7-enoylglycerol + Glycerol 3-phosphate => CMP + H+ + Phosphatidylglycerophosphate (ditetradec-7-enoyl, n-C14:1) in the cytosol. Phosphatidylglycerol synthase (n-C14:1), encoded by EcDH1_1734.
- H2O + Phosphatidylglycerophosphate (ditetradec-7-enoyl, n-C14:1) => Phosphatidylglycerol (ditetradec-7-enoyl, n-C14:1) + Phosphate in the cytosol. Phosphatidylglycerol phosphate phosphatase (n-C14:1), encoded by EcDH1_2369 or EcDH1_3191.
- 2-Acyl-sn-glycero-3-phosphoethanolamine (n-C14:1) + Phosphatidylglycerol (ditetradec-7-enoyl, n-C14:1) => Acyl phosphatidylglycerol (n-C14:1) + Sn-Glycero-3-phosphoethanolamine in the cytosol. Lysophospholipase L2 (acyltransferase, 2-acyl-glycerophosphoethanolamine, n-C14:1), encoded by EcDH1_4154.
- 2-Acyl-sn-glycero-3-phosphoglycerol (n-C14:1) + Phosphatidylglycerol (ditetradec-7-enoyl, n-C14:1) => Acyl phosphatidylglycerol (n-C14:1) + Glycerophosphoglycerol in the cytosol. Lysophospholipase L2 (acyltransferase, 2-acyl-glycerophosphoglycerol, n-C14:1), encoded by EcDH1_4154.
- CDP-1,2-ditetradec-7-enoylglycerol + L-Serine => CMP + H+ + Phosphatidylserine (ditetradec-7-enoyl, n-C14:1) in the cytosol. Phosphatidylserine syntase (n-C14:1), encoded by EcDH1_1083.
- H+ + Phosphatidylserine (ditetradec-7-enoyl, n-C14:1) => CO2 + Phosphatidylethanolamine (ditetradec-7-enoyl, n-C14:1) in the cytosol. Phosphatidylserine decarboxylase (n-C14:1), encoded by EcDH1_3830.
- Glycerol 3-phosphate + Hexadecanoyl-phosphate (n-C16:0) => 1-hexadecanoyl-sn-glycerol 3-phosphate + H+ + Phosphate in the cytosol. Acyl-phosphate:glycerol-3-phosphate acyltransferase (C16:0), encoded by EcDH1_0641.
- 1-hexadecanoyl-sn-glycerol 3-phosphate + Palmitoyl-ACP (n-C16:0ACP) => Acyl carrier protein + 1,2-dihexadecanoyl-sn-glycerol 3-phosphate in the cytosol. 1-hexadecanoyl-sn-glycerol 3-phosphate O-acyltransferase (n-C16:0) (EC 2.3.1.51), encoded by EcDH1_0682.
- CTP + H+ + 1,2-dihexadecanoyl-sn-glycerol 3-phosphate => CDP-1,2-dihexadecanoylglycerol + Diphosphate in the cytosol. CDP-diacylglycerol synthetase (n-C16:0) (EC 2.7.7.41), encoded by EcDH1_3428.
- CDP-1,2-dihexadecanoylglycerol + H2O => CMP + 2 H+ + 1,2-dihexadecanoyl-sn-glycerol 3-phosphate in the cytosol. CDP-Diacylglycerol pyrophostatase (n-C16:0) (EC 3.6.1.26), encoded by EcDH1_4067.
- H2O + 1,2-dihexadecanoyl-sn-glycerol 3-phosphate => 1,2-Diacyl-sn-glycerol (dihexadecanoyl, n-C16:0) + Phosphate in the cytosol. Phosphatidate phosphatase (n-C16:0) (EC 3.1.3.4), encoded by EcDH1_2369.
- 1,2-Diacyl-sn-glycerol (dihexadecanoyl, n-C16:0) + ATP => ADP + H+ + 1,2-dihexadecanoyl-sn-glycerol 3-phosphate in the cytosol. Diacylglycerol kinase (n-C16:0) (EC 2.7.1.107), encoded by EcDH1_3951.
- CDP-1,2-dihexadecanoylglycerol + Glycerol 3-phosphate => CMP + H+ + Phosphatidylglycerophosphate (dihexadecanoyl, n-C16:0) in the cytosol. Phosphatidylglycerol synthase (n-C16:0) (EC 2.7.8.5), encoded by EcDH1_1734.
- H2O + Phosphatidylglycerophosphate (dihexadecanoyl, n-C16:0) => Phosphatidylglycerol (dihexadecanoyl, n-C16:0) + Phosphate in the cytosol. Phosphatidylglycerol phosphate phosphatase (n-C16:0) (EC 3.1.3.27), encoded by EcDH1_3191 or EcDH1_2369.
- 2-Acyl-sn-glycero-3-phosphoethanolamine (n-C16:0) + Phosphatidylglycerol (dihexadecanoyl, n-C16:0) => Acyl phosphatidylglycerol (n-C16:0) + Sn-Glycero-3-phosphoethanolamine in the cytosol. Lysophospholipase L2 (acyltransferase, 2-acyl-glycerophosphoethanolamine, n-C16:0), encoded by EcDH1_4154.
- 2-Acyl-sn-glycero-3-phosphoglycerol (n-C16:0) + Phosphatidylglycerol (dihexadecanoyl, n-C16:0) => Acyl phosphatidylglycerol (n-C16:0) + Glycerophosphoglycerol in the cytosol. Lysophospholipase L2 (acyltransferase, 2-acyl-glycerophosphoglycerol, n-C16:0), encoded by EcDH1_4154.
- CDP-1,2-dihexadecanoylglycerol + L-Serine => CMP + H+ + Phosphatidylserine (dihexadecanoyl, n-C16:0) in the cytosol. Phosphatidylserine syntase (n-C16:0) (EC 2.7.8.8), encoded by EcDH1_1083.
- H+ + Phosphatidylserine (dihexadecanoyl, n-C16:0) => CO2 + Phosphatidylethanolamine (dihexadecanoyl, n-C16:0) in the cytosol. Phosphatidylserine decarboxylase (n-C16:0) (EC 4.1.1.65), encoded by EcDH1_3830.
- Glycerol 3-phosphate + Hexadecanoyl-phosphate (n-C16:1) => 1-hexadec-9-enoyl-sn-glycerol 3-phosphate + H+ + Phosphate in the cytosol. Acyl-phosphate:glycerol-3-phosphate acyltransferase (C16:1), encoded by EcDH1_0641.
- 1-hexadec-9-enoyl-sn-glycerol 3-phosphate + Cis-hexadec-9-enoyl-[acyl-carrier protein] (n-C16:1) => Acyl carrier protein + 1,2-dihexadec-9-enoyl-sn-glycerol 3-phosphate in the cytosol. 1-hexadec-7-enoyl-sn-glycerol 3-phosphate O-acyltransferase (n-C16:1) (EC 2.3.1.51), encoded by EcDH1_0682.
- CTP + H+ + 1,2-dihexadec-9-enoyl-sn-glycerol 3-phosphate => CDP-1,2-dihexadec-9-enoylglycerol + Diphosphate in the cytosol. CDP-diacylglycerol synthetase (n-C16:1) (EC 2.7.7.41), encoded by EcDH1_3428.
- CDP-1,2-dihexadec-9-enoylglycerol + H2O => CMP + 2 H+ + 1,2-dihexadec-9-enoyl-sn-glycerol 3-phosphate in the cytosol. CDP-Diacylglycerol pyrophostatase (n-C16:1) (EC 3.6.1.26), encoded by EcDH1_4067.
- H2O + 1,2-dihexadec-9-enoyl-sn-glycerol 3-phosphate => 1,2-Diacyl-sn-glycerol (dihexadec-9-enoyl, n-C16:1) + Phosphate in the cytosol. Phosphatidate phosphatase (n-C16:1), encoded by EcDH1_2369.
- 1,2-Diacyl-sn-glycerol (dihexadec-9-enoyl, n-C16:1) + ATP => ADP + H+ + 1,2-dihexadec-9-enoyl-sn-glycerol 3-phosphate in the cytosol. Diacylglycerol kinase (n-C16:1), encoded by EcDH1_3951.
- CDP-1,2-dihexadec-9-enoylglycerol + Glycerol 3-phosphate => CMP + H+ + Phosphatidylglycerophosphate (dihexadec-9-enoyl, n-C16:1) in the cytosol. Phosphatidylglycerol synthase (n-C16:1) (EC 2.7.8.5), encoded by EcDH1_1734.
- H2O + Phosphatidylglycerophosphate (dihexadec-9-enoyl, n-C16:1) => Phosphatidylglycerol (dihexadec-9-enoyl, n-C16:1) + Phosphate in the cytosol. Phosphatidylglycerol phosphate phosphatase (n-C16:1) (EC 3.1.3.27), encoded by EcDH1_2369 or EcDH1_3191.
- 2 S-Adenosyl-L-methionine + Phosphatidylglycerol (dihexadec-9-enoyl, n-C16:1) => 2 S-Adenosyl-L-homocysteine + Cyclopropane phosphatidylglycerol (dihexadec-9,10-cyclo-anoyl, n-C16:0 cyclo) + 2 H+ in the cytosol. Cyclopropane fatty acid synthase (Phosphatidylglycerol, n-C16:0) (EC 2.1.1.79), encoded by EcDH1_1979.
- 2-Acyl-sn-glycero-3-phosphoethanolamine (n-C16:1) + Phosphatidylglycerol (dihexadec-9-enoyl, n-C16:1) => Acyl phosphatidylglycerol (n-C16:1) + Sn-Glycero-3-phosphoethanolamine in the cytosol. Lysophospholipase L2 (acyltransferase, 2-acyl-glycerophosphoethanolamine, n-C16:1), encoded by EcDH1_4154.
- 2-Acyl-sn-glycero-3-phosphoglycerol (n-C16:1) + Phosphatidylglycerol (dihexadec-9-enoyl, n-C16:1) => Acyl phosphatidylglycerol (n-C16:1) + Glycerophosphoglycerol in the cytosol. Lysophospholipase L2 (acyltransferase, 2-acyl-glycerophosphoglycerol, n-C16:1), encoded by EcDH1_4154.
- CDP-1,2-dihexadec-9-enoylglycerol + L-Serine => CMP + H+ + Phosphatidylserine (dihexadec-9-enoyl, n-C16:1) in the cytosol. Phosphatidylserine syntase (n-C16:1) (EC 2.7.8.8), encoded by EcDH1_1083.
- H+ + Phosphatidylserine (dihexadec-9-enoyl, n-C16:1) => CO2 + Phosphatidylethanolamine (dihexadec-9enoyl, n-C16:1) in the cytosol. Phosphatidylserine decarboxylase (n-C16:1) (EC 4.1.1.65), encoded by EcDH1_3830.
- 2 S-Adenosyl-L-methionine + Phosphatidylethanolamine (dihexadec-9enoyl, n-C16:1) => 2 S-Adenosyl-L-homocysteine + Cyclopropane phosphatidylethanolamine (dihexadec-9,10-cyclo-anoyl, n-C16:0 cyclo) + 2 H+ in the cytosol. Cyclopropane fatty acid synthase (Phosphatidylethanolamine, n-C16:0) (EC 2.1.1.79), encoded by EcDH1_1979.
- Glycerol 3-phosphate + Octadecanoyl-phosphate (n-C18:0) => 1-octadecanoyl-sn-glycerol 3-phosphate + H+ + Phosphate in the cytosol. Acyl-phosphate:glycerol-3-phosphate acyltransferase (C18:0), encoded by EcDH1_0641.
- 1-octadecanoyl-sn-glycerol 3-phosphate + Octadecanoyl-ACP (n-C18:0ACP) => Acyl carrier protein + 1,2-dioctadecanoyl-sn-glycerol 3-phosphate in the cytosol. 1-octadecanoyl-sn-glycerol 3-phosphate O-acyltransferase (n-C18:0) (EC 2.3.1.51), encoded by EcDH1_0682.
- CTP + H+ + 1,2-dioctadecanoyl-sn-glycerol 3-phosphate => CDP-1,2-dioctadecanoylglycerol + Diphosphate in the cytosol. CDP-diacylglycerol synthetase (n-C18:0) (EC 2.7.7.41), encoded by EcDH1_3428.
- CDP-1,2-dioctadecanoylglycerol + H2O => CMP + 2 H+ + 1,2-dioctadecanoyl-sn-glycerol 3-phosphate in the cytosol. CDP-Diacylglycerol pyrophostatase (n-C18:0) (EC 3.6.1.26), encoded by EcDH1_4067.
- H2O + 1,2-dioctadecanoyl-sn-glycerol 3-phosphate => 1,2-Diacyl-sn-glycerol (dioctadecanoyl, n-C18:0) + Phosphate in the cytosol. Phosphatidate phosphatase (n-C18:0), encoded by EcDH1_2369.
- 1,2-Diacyl-sn-glycerol (dioctadecanoyl, n-C18:0) + ATP => ADP + H+ + 1,2-dioctadecanoyl-sn-glycerol 3-phosphate in the cytosol. Diacylglycerol kinase (n-C18:0), encoded by EcDH1_3951.
- CDP-1,2-dioctadecanoylglycerol + Glycerol 3-phosphate => CMP + H+ + Phosphatidylglycerophosphate (dioctadecanoyl, n-C18:0) in the cytosol. Phosphatidylglycerol synthase (n-C18:0) (EC 2.7.8.5), encoded by EcDH1_1734.
- H2O + Phosphatidylglycerophosphate (dioctadecanoyl, n-C18:0) => Phosphatidylglycerol (dioctadecanoyl, n-C18:0) + Phosphate in the cytosol. Phosphatidylglycerol phosphate phosphatase (n-C18:0) (EC 3.1.3.27), encoded by EcDH1_3191 or EcDH1_2369.
- 2-Acyl-sn-glycero-3-phosphoethanolamine (n-C18:0) + Phosphatidylglycerol (dioctadecanoyl, n-C18:0) => Acyl phosphatidylglycerol (n-C18:0) + Sn-Glycero-3-phosphoethanolamine in the cytosol. Lysophospholipase L2 (acyltransferase, 2-acyl-glycerophosphoethanolamine, n-C18:0), encoded by EcDH1_4154.
- 2-Acyl-sn-glycero-3-phosphoglycerol (n-C18:0) + Phosphatidylglycerol (dioctadecanoyl, n-C18:0) => Acyl phosphatidylglycerol (n-C18:0) + Glycerophosphoglycerol in the cytosol. Lysophospholipase L2 (acyltransferase, 2-acyl-glycerophosphoglycerol, n-C18:0), encoded by EcDH1_4154.
- CDP-1,2-dioctadecanoylglycerol + L-Serine => CMP + H+ + Phosphatidylserine (dioctadecanoyl, n-C18:0) in the cytosol. Phosphatidylserine syntase (n-C18:0) (EC 2.7.8.8), encoded by EcDH1_1083.
- H+ + Phosphatidylserine (dioctadecanoyl, n-C18:0) => CO2 + Phosphatidylethanolamine (dioctadecanoyl, n-C18:0) in the cytosol. Phosphatidylserine decarboxylase (n-C18:0) (EC 4.1.1.65), encoded by EcDH1_3830.
- Glycerol 3-phosphate + Octadecanoyl-phosphate (n-C18:1) => 1-octadec-11-enoyl-sn-glycerol 3-phosphate + H+ + Phosphate in the cytosol. Acyl-phosphate:glycerol-3-phosphate acyltransferase (C18:1), encoded by EcDH1_0641.
- 1-octadec-11-enoyl-sn-glycerol 3-phosphate + Cis-octadec-11-enoyl-[acyl-carrier protein] (n-C18:1) => Acyl carrier protein + 1,2-dioctadec-11-enoyl-sn-glycerol 3-phosphate in the cytosol. 1-octadec-7-enoyl-sn-glycerol 3-phosphate O-acyltransferase (n-C18:1) (EC 2.3.1.51), encoded by EcDH1_0682.
- CTP + H+ + 1,2-dioctadec-11-enoyl-sn-glycerol 3-phosphate => CDP-1,2-dioctadec-11-enoylglycerol + Diphosphate in the cytosol. CDP-diacylglycerol synthetase (n-C18:1) (EC 2.7.7.41), encoded by EcDH1_3428.
- CDP-1,2-dioctadec-11-enoylglycerol + H2O => CMP + 2 H+ + 1,2-dioctadec-11-enoyl-sn-glycerol 3-phosphate in the cytosol. CDP-Diacylglycerol pyrophostatase (n-C18:1) (EC 3.6.1.26), encoded by EcDH1_4067.
- H2O + 1,2-dioctadec-11-enoyl-sn-glycerol 3-phosphate => 1,2-Diacyl-sn-glycerol (dioctadec-11-enoyl, n-C18:1) + Phosphate in the cytosol. Phosphatidate phosphatase (n-C18:1), encoded by EcDH1_2369.
- 1,2-Diacyl-sn-glycerol (dioctadec-11-enoyl, n-C18:1) + ATP => ADP + H+ + 1,2-dioctadec-11-enoyl-sn-glycerol 3-phosphate in the cytosol. Diacylglycerol kinase (n-C18:1), encoded by EcDH1_3951.
- CDP-1,2-dioctadec-11-enoylglycerol + Glycerol 3-phosphate => CMP + H+ + Phosphatidylglycerophosphate (dioctadec-11-enoyl, n-C18:1) in the cytosol. Phosphatidylglycerol synthase (n-C18:1) (EC 2.7.8.5), encoded by EcDH1_1734.
- H2O + Phosphatidylglycerophosphate (dioctadec-11-enoyl, n-C18:1) => Phosphatidylglycerol (dioctadec-11-enoyl, n-C18:1) + Phosphate in the cytosol. Phosphatidylglycerol phosphate phosphatase (n-C18:1) (EC 3.1.3.27), encoded by EcDH1_2369 or EcDH1_3191.
- 2 S-Adenosyl-L-methionine + Phosphatidylglycerol (dioctadec-11-enoyl, n-C18:1) => 2 S-Adenosyl-L-homocysteine + Cyclopropane phosphatidylglycerol (dioctadec-11,12-cyclo-anoyl, n-C18:0 cyclo) + 2 H+ in the cytosol. Cyclopropane fatty acid synthase (Phosphatidylglycerol, n-C18:0) (EC 2.1.1.79), encoded by EcDH1_1979.
- 2-Acyl-sn-glycero-3-phosphoethanolamine (n-C18:1) + Phosphatidylglycerol (dioctadec-11-enoyl, n-C18:1) => Acyl phosphatidylglycerol (n-C18:1) + Sn-Glycero-3-phosphoethanolamine in the cytosol. Lysophospholipase L2 (acyltransferase, 2-acyl-glycerophosphoethanolamine, n-C18:1), encoded by EcDH1_4154.
- 2-Acyl-sn-glycero-3-phosphoglycerol (n-C18:1) + Phosphatidylglycerol (dioctadec-11-enoyl, n-C18:1) => Acyl phosphatidylglycerol (n-C18:1) + Glycerophosphoglycerol in the cytosol. Lysophospholipase L2 (acyltransferase, 2-acyl-glycerophosphoglycerol, n-C18:1), encoded by EcDH1_4154.
- CDP-1,2-dioctadec-11-enoylglycerol + L-Serine => CMP + H+ + Phosphatidylserine (dioctadec-11-enoyl, n-C18:1) in the cytosol. Phosphatidylserine syntase (n-C18:1) (EC 2.7.8.8), encoded by EcDH1_1083.
- H+ + Phosphatidylserine (dioctadec-11-enoyl, n-C18:1) => CO2 + Phosphatidylethanolamine (dioctadec-11-enoyl, n-C18:1) in the cytosol. Phosphatidylserine decarboxylase (n-C18:1) (EC 4.1.1.65), encoded by EcDH1_3830.
- 2 S-Adenosyl-L-methionine + Phosphatidylethanolamine (dioctadec-11-enoyl, n-C18:1) => 2 S-Adenosyl-L-homocysteine + Cyclopropane phosphatidylethanolamine (dioctadec-11,12-cyclo-anoyl, n-C18:0 cyclo) + 2 H+ in the cytosol. Cyclopropane fatty acid synthase (Phosphatidylethanolamine, n-C18:0) (EC 2.1.1.79), encoded by EcDH1_1979.
- Dodecanoyl-ACP (n-C12:0ACP) + Glycerol 3-phosphate => 1-dodecanoyl-sn-glycerol 3-phosphate + Acyl carrier protein in the cytosol. Glycerol-3-phosphate acyltransferase (C12:0) (EC 2.3.1.15), encoded by EcDH1_2553 and EcDH1_3952.
- Glycerol 3-phosphate + Myristoyl-ACP (n-C14:0ACP) => 1-tetradecanoyl-sn-glycerol 3-phosphate + Acyl carrier protein in the cytosol. Glycerol-3-phosphate acyltransferase (C14:0) (EC 2.3.1.15), encoded by EcDH1_2553 and EcDH1_3952.
- Glycerol 3-phosphate + Cis-tetradec-7-enoyl-[acyl-carrier protein] (n-C14:1) => 1-tetradec-7-enoyl-sn-glycerol 3-phosphate + Acyl carrier protein in the cytosol. Glycerol-3-phosphate acyltransferase (C14:1) (EC 2.3.1.15), encoded by EcDH1_2553 and EcDH1_3952.
- Glycerol 3-phosphate + Palmitoyl-ACP (n-C16:0ACP) => 1-hexadecanoyl-sn-glycerol 3-phosphate + Acyl carrier protein in the cytosol. Glycerol-3-phosphate acyltransferase (C16:0) (EC 2.3.1.15), encoded by EcDH1_2553 and EcDH1_3952.
- Glycerol 3-phosphate + Cis-hexadec-9-enoyl-[acyl-carrier protein] (n-C16:1) => 1-hexadec-9-enoyl-sn-glycerol 3-phosphate + Acyl carrier protein in the cytosol. Glycerol-3-phosphate acyltransferase (C16:1) (EC 2.3.1.15), encoded by EcDH1_2553 and EcDH1_3952.
- Glycerol 3-phosphate + Octadecanoyl-ACP (n-C18:0ACP) => 1-octadecanoyl-sn-glycerol 3-phosphate + Acyl carrier protein in the cytosol. Glycerol-3-phosphate acyltransferase (C18:0) (EC 2.3.1.15), encoded by EcDH1_2553 and EcDH1_3952.
- Glycerol 3-phosphate + Cis-octadec-11-enoyl-[acyl-carrier protein] (n-C18:1) => 1-octadec-11-enoyl-sn-glycerol 3-phosphate + Acyl carrier protein in the cytosol. Glycerol-3-phosphate acyltransferase (C18:1) (EC 2.3.1.15), encoded by EcDH1_2553 and EcDH1_3952.
- CDP-1,2-ditetradecanoylglycerol + L-Serine => CMP + H+ + Phosphatidylserine (ditetradecanoyl, n-C14:0) in the cytosol. Phosphatidylserine syntase (n-C14:0), encoded by EcDH1_1083.
- H+ + Phosphatidylserine (ditetradecanoyl, n-C14:0) => CO2 + Phosphatidylethanolamine (ditetradecanoyl, n-C14:0) in the cytosol. Phosphatidylserine decarboxylase (n-C14:0), encoded by EcDH1_3830.
- 2-Acyl-sn-glycero-3-phosphoglycerol (n-C12:0) + Phosphatidylglycerol (didodecanoyl, n-C12:0) => Acyl phosphatidylglycerol (n-C12:0) + Glycerophosphoglycerol in the cytosol. Lysophospholipase L2 (acyltransferase, 2-acyl-glycerophosphoglycerol, n-C12:0), encoded by EcDH1_4154.
- CDP-1,2-didodecanoylglycerol + L-Serine => CMP + H+ + Phosphatidylserine (didodecanoyl, n-C12:0) in the cytosol. Phosphatidylserine syntase (n-C12:0) (EC 2.7.8.8), encoded by EcDH1_1083.
- H+ + Phosphatidylserine (didodecanoyl, n-C12:0) => CO2 + Phosphatidylethanolamine (didodecanoyl, n-C12:0) in the cytosol. Phosphatidylserine decarboxylase (n-C12:0) (EC 4.1.1.65), encoded by EcDH1_3830.
- Dodecanoly-phosphate (n-C12:0) + H2O => Dodecanoate (n-C12:0) + 2 H+ + Phosphate in the cytosol. Acylphosphatase (C12:0), encoded by EcDH1_2675.
- 2-Acyl-sn-glycero-3-phosphoethanolamine (n-C12:0) + ATP + Dodecanoate (n-C12:0) => AMP + Phosphatidylethanolamine (didodecanoyl, n-C12:0) + Diphosphate in the cytosol. 2-acyl-glycerophospho-ethanolamine acyltransferase (n-C12:0), encoded by EcDH1_0854.
- 2-Acyl-sn-glycero-3-phosphoglycerol (n-C12:0) + ATP + Dodecanoate (n-C12:0) => AMP + Phosphatidylglycerol (didodecanoyl, n-C12:0) + Diphosphate in the cytosol. 2-acyl-glycerophospho-glycerol acyltransferase (n-C12:0), encoded by EcDH1_0854.
- H+ + Myristoyl-ACP (n-C14:0ACP) + Phosphate => Acyl carrier protein + Tetradecanoyl-phosphate (n-C14:0) in the cytosol. Acyl-(acyl carrier protein):phosphate acyltransferase (C14:0), encoded by EcDH1_2553 and EcDH1_2557.
- H2O + Tetradecanoyl-phosphate (n-C14:0) => 2 H+ + Phosphate + Tetradecanoate (n-C14:0) in the cytosol. Acylphosphatase (C14:0), encoded by EcDH1_2675.
- 2-Acyl-sn-glycero-3-phosphoethanolamine (n-C14:0) + ATP + Tetradecanoate (n-C14:0) => AMP + Phosphatidylethanolamine (ditetradecanoyl, n-C14:0) + Diphosphate in the cytosol. 2-acyl-glycerophospho-ethanolamine acyltransferase (n-C14:0), encoded by EcDH1_0854.
- 2-Acyl-sn-glycero-3-phosphoglycerol (n-C14:0) + ATP + Tetradecanoate (n-C14:0) => AMP + Phosphatidylglycerol (ditetradecanoyl, n-C14:0) + Diphosphate in the cytosol. 2-acyl-glycerophospho-glycerol acyltransferase (n-C14:0), encoded by EcDH1_0854.
- H+ + Phosphate + Cis-tetradec-7-enoyl-[acyl-carrier protein] (n-C14:1) => Acyl carrier protein + Tetradecanoyl-phosphate (n-C14:1) in the cytosol. Acyl-(acyl carrier protein):phosphate acyltransferase (C14:1), encoded by EcDH1_2553 and EcDH1_2557.
- H2O + Tetradecanoyl-phosphate (n-C14:1) => 2 H+ + Phosphate + Tetradecenoate (n-C14:1) in the cytosol. Acylphosphatase (C14:1), encoded by EcDH1_2675.
- 2-Acyl-sn-glycero-3-phosphoethanolamine (n-C14:1) + ATP + Tetradecenoate (n-C14:1) => AMP + Phosphatidylethanolamine (ditetradec-7-enoyl, n-C14:1) + Diphosphate in the cytosol. 2-acyl-glycerophospho-ethanolamine acyltransferase (n-C14:1), encoded by EcDH1_0854.
- 2-Acyl-sn-glycero-3-phosphoglycerol (n-C14:1) + ATP + Tetradecenoate (n-C14:1) => AMP + Phosphatidylglycerol (ditetradec-7-enoyl, n-C14:1) + Diphosphate in the cytosol. 2-acyl-glycerophospho-glycerol acyltransferase (n-C14:1), encoded by EcDH1_0854.
- H+ + Palmitoyl-ACP (n-C16:0ACP) + Phosphate => Acyl carrier protein + Hexadecanoyl-phosphate (n-C16:0) in the cytosol. Acyl-(acyl carrier protein):phosphate acyltransferase (C16:0), encoded by EcDH1_2553 and EcDH1_2557.
- H2O + Hexadecanoyl-phosphate (n-C16:0) => 2 H+ + Hexadecanoate (n-C16:0) + Phosphate in the cytosol. Acylphosphatase (C16:0), encoded by EcDH1_2675.
- 2-Acyl-sn-glycero-3-phosphoethanolamine (n-C16:0) + ATP + Hexadecanoate (n-C16:0) => AMP + Phosphatidylethanolamine (dihexadecanoyl, n-C16:0) + Diphosphate in the cytosol. 2-acyl-glycerophospho-ethanolamine acyltransferase (n-C16:0) (EC 2.3.1.40), encoded by EcDH1_0854.
- 2-Acyl-sn-glycero-3-phosphoglycerol (n-C16:0) + ATP + Hexadecanoate (n-C16:0) => AMP + Phosphatidylglycerol (dihexadecanoyl, n-C16:0) + Diphosphate in the cytosol. 2-acyl-glycerophospho-glycerol acyltransferase (n-C16:0), encoded by EcDH1_0854.
- H+ + Cis-hexadec-9-enoyl-[acyl-carrier protein] (n-C16:1) + Phosphate => Acyl carrier protein + Hexadecanoyl-phosphate (n-C16:1) in the cytosol. Acyl-(acyl carrier protein):phosphate acyltransferase (C16:1), encoded by EcDH1_2553 and EcDH1_2557.
- H2O + Hexadecanoyl-phosphate (n-C16:1) => 2 H+ + Hexadecenoate (n-C16:1) + Phosphate in the cytosol. Acylphosphatase (C16:1), encoded by EcDH1_2675.
- 2-Acyl-sn-glycero-3-phosphoethanolamine (n-C16:1) + ATP + Hexadecenoate (n-C16:1) => AMP + Phosphatidylethanolamine (dihexadec-9enoyl, n-C16:1) + Diphosphate in the cytosol. 2-acyl-glycerophospho-ethanolamine acyltransferase (n-C16:1), encoded by EcDH1_0854.
- 2-Acyl-sn-glycero-3-phosphoglycerol (n-C16:1) + ATP + Hexadecenoate (n-C16:1) => AMP + Phosphatidylglycerol (dihexadec-9-enoyl, n-C16:1) + Diphosphate in the cytosol. 2-acyl-glycerophospho-glycerol acyltransferase (n-C16:1), encoded by EcDH1_0854.
- H+ + Octadecanoyl-ACP (n-C18:0ACP) + Phosphate => Acyl carrier protein + Octadecanoyl-phosphate (n-C18:0) in the cytosol. Acyl-(acyl carrier protein):phosphate acyltransferase (C18:0), encoded by EcDH1_2553 and EcDH1_2557.
- H2O + Octadecanoyl-phosphate (n-C18:0) => 2 H+ + Octadecanoate (n-C18:0) + Phosphate in the cytosol. Acylphosphatase (C18:0), encoded by EcDH1_2675.
- 2-Acyl-sn-glycero-3-phosphoethanolamine (n-C18:0) + ATP + Octadecanoate (n-C18:0) => AMP + Phosphatidylethanolamine (dioctadecanoyl, n-C18:0) + Diphosphate in the cytosol. 2-acyl-glycerophospho-ethanolamine acyltransferase (n-C18:0) (EC 2.3.1.40), encoded by EcDH1_0854.
- 2-Acyl-sn-glycero-3-phosphoglycerol (n-C18:0) + ATP + Octadecanoate (n-C18:0) => AMP + Phosphatidylglycerol (dioctadecanoyl, n-C18:0) + Diphosphate in the cytosol. 2-acyl-glycerophospho-glycerol acyltransferase (n-C18:0), encoded by EcDH1_0854.
- H+ + Cis-octadec-11-enoyl-[acyl-carrier protein] (n-C18:1) + Phosphate => Acyl carrier protein + Octadecanoyl-phosphate (n-C18:1) in the cytosol. Acyl-(acyl carrier protein):phosphate acyltransferase (C18:1), encoded by EcDH1_2553 and EcDH1_2557.
- H2O + Octadecanoyl-phosphate (n-C18:1) => 2 H+ + Octadecenoate (n-C18:1) + Phosphate in the cytosol. Acylphosphatase (C18:1), encoded by EcDH1_2675.
- 2-Acyl-sn-glycero-3-phosphoethanolamine (n-C18:1) + ATP + Octadecenoate (n-C18:1) => AMP + Phosphatidylethanolamine (dioctadec-11-enoyl, n-C18:1) + Diphosphate in the cytosol. 2-acyl-glycerophospho-ethanolamine acyltransferase (n-C18:1), encoded by EcDH1_0854.